MNXR201573: taxoid 7beta-hydroxylase

Reaction: reduced [NADPH--hemoprotein reductase] + O2 + 2alpha-hydroxytaxusin = oxidized [NADPH--hemoprotein reductase] + 2alpha,7beta-dihydroxytaxusin + H2O
Not balanced or not checked.
Compounds:
- reduced [NADPH--hemoprotein reductase] (MNXM1090405; rheaG:11964)
- O2 (MNXM735438; chebi:15379), O2, charge 0, SMILES O=O
- 2alpha-hydroxytaxusin (MNXM97388; chebi:190505), C28H40O9, charge 0, SMILES C=C1[C@@H](OC(C)=O)CC[C@@]2(C)[C@@H](OC(C)=O)[C@H](OC(C)=O)C3=C(C)[C@@H](OC(C)=O)C[C@@H]([C@@H](O)[C@H]12)C3(C)C
- oxidized [NADPH--hemoprotein reductase] (MNXM1090406; rheaG:11965)
- 2alpha,7beta-dihydroxytaxusin (MNXM97387; chebi:190506), C28H40O10, charge 0, SMILES C=C1[C@@H](OC(C)=O)C[C@H](O)[C@@]2(C)[C@@H](OC(C)=O)[C@H](OC(C)=O)C3=C(C)[C@@H](OC(C)=O)C[C@@H]([C@@H](O)[C@H]12)C3(C)C
- H2O (WATER; mnx:WATER), H2O, charge 0, SMILES [H]O[H]
EC numbers: 1.14.14.182 (taxoid 7beta-hydroxylase)

The same reaction in each source database:
- Rhea 71403: 2alpha-hydroxytaxusin + reduced [NADPH--hemoprotein reductase] + O2 = 2alpha,7beta-dihydroxytaxusin + oxidized [NADPH--hemoprotein reductase] + H2O + H(+)
